Pathway figure: Chlorophyll metabolic pathway in tepals of Chinese narcissus and gene expression changes during tepal pigmentation process
Paper: Structure of Pigment Metabolic Pathways and Their Contributions to White Tepal Color Formation of Chinese Narcissus tazetta var. chinensis cv Jinzhanyintai. Yujun Ren, et al. Int J Mol Sci. 2017 Sep;18(9):1923. PMC5618572, F9
Automatic matches of the figure's words to Homo sapiens gene names (unchecked): COX10, COX15, F8, POR, ENO1

Caption: Chlorophyll metabolic pathway in tepals of Chinese narcissus and gene expression changes during tepal pigmentation process. The pathway is divided into five associated parts (ALA formation, Proto IX formation, heme formation, chlorophyll formation, and chlorophyll breakdown) based on the functions of unigenes. The additive expression changes of unigenes at different tepal pigmentation stages (T2, T3, T4 and T5) are shown by color grids based on RPKM value. Black filled arrows indicate the substance metabolism directions; red filled arrows indicate two dominant flux of chlorophyll metabolic pathway in tepals. Enzymes marked with sunlight indicate their catalytic activities can be influenced by light. Interaction of HCAR with other components in chlorophyll metabolic pathway has not been investigated, the molecular nature of MCS is unknown, thus are labeled with a question mark.
